Compound: alpha-N-Substituted L-arginine
KEGG compound C04026

Properties:
Formula: C6H13N4O2R

Cross-references:
PubChem: 6732
ChEBI: 22440
